chloroplastic glyceraldehyde 3-phosphate dehydrogenase (GapA-1, UniProt P25856)

Organism: Arabidopsis thaliana
EC: 1.2.1.13

Function
Chloroplastic glyceraldehyde 3-phosphate dehydrogenase is an enzyme in the chloroplast that catalyzes a reaction in the Calvin-Benson Cycle of photosynthesis whereby glyceric acid 1,3-biphosphate is converted into D-glyceraldehyde 3-phosphate.

Reactions catalysed
Glyceric acid 1,3-biphosphate + NADPH + Hydrogen Ion => D-Glyceraldehyde 3-phosphate + NADP + Phosphate
1,3,-bisphophoglycerate + Phosphate + NADP => D-Glyceraldehyde 3-phosphate + NADPH + Hydrogen Ion
1,3-bisphosphoglycerate + NADP + Phosphate => D-Glyceraldehyde 3-phosphate + Hydrogen Ion + NADPH
1,3-bisphosphoglycerate + Phosphate + NADP => D-Glyceraldehyde 3-phosphate + Hydrogen Ion + NADPH
1,3-Bisphosphoglycerate + NADP + Phosphate => D-Glyceraldehyde 3-phosphate + NADPH + Hydrogen Ion
1,3-Bisphosphoglycerate + NADPH + Hydrogen Ion => D-Glyceraldehyde 3-phosphate + Phosphate + NADP